MerR - Psychromonadaceae/Aeromonadales
Psychromonadaceae/Aeromonadales, RegPrecise 3

Biological process: Mercury resistance
Effector: Mercury ion, (Hg2+)
Regulator family: MerR
Regulator type: Transcription factor
Regulation mode: activator
Genomes: Psychromonas ingrahamii 37 (1 genes); Aeromonas salmonicida subsp. salmonicida A449 (7 genes)
Most common sites: ACTCCCTACTTGGGTACGGCAT, ACTCCGTACATGAGTACGGAAG

Regulated gene orthologs, most conserved first:
- merP (Periplasmic mercury(+2) binding protein): 2 of 2 genomes (Ping_1945, ASA_P4G089)
- merT (Mercury uptake inner membane protein): 1 of 2 genomes (ASA_P4G088)
- merC (Mercury uptake inner membane protein): 1 of 2 genomes (ASA_P4G090)
- merA (Mercuric ion reductase (EC 1.16.1.1)): 1 of 2 genomes (ASA_P4G091)
- merD (Mercuric resistance operon coregulator): 1 of 2 genomes (ASA_P4G092)
- merE (Putative mercury resistance protein): 1 of 2 genomes (ASA_P4G093)
- PF00563 (Diguanylate phosphodiesterase, EAL domain): 1 of 2 genomes (ASA_P4G094)
